Ligand: compound 46 [PMID: 16451062]
Type: synthetic organic

Targets:
1. aurora kinase A [AURKA] (inhibitor, inhibition, selective; pIC50 9.0; human; PMID 16451062)
2. aurora kinase B [AURKB] (inhibitor, inhibition, selective; pIC50 8.1; human; PMID 16451062)